Coenzyme A biosynthesis in Shewanella loihica (strain ATCC BAA-1088 / PV-4)

Class: Cofactor biosynthesis

Sub-pathway: CoA from (R)-pantothenate
Step 1 of 5: Pantothenate kinase, gene coaA (Shew_0143), UniProt A3Q967, EC 2.7.1.33
  (R)-pantothenate + ATP = (R)-4'-phosphopantothenate + ADP + H(+) [RHEA:16373]
  Location: Cytoplasm
  Evidence for the pathway: by sequence model
Step 4 of 5: Phosphopantetheine adenylyltransferase, gene coaD (Shew_3692), UniProt A3QJB0, EC 2.7.7.3
  (R)-4'-phosphopantetheine + ATP + H(+) = 3'-dephospho-CoA + diphosphate [RHEA:19801]
  Cofactors: Mg(2+)
  Location: Cytoplasm
  Evidence for the pathway: by sequence model
